Reaction: N-Succinyl-L-tryptophan <-> N-Succinyl-D-tryptophan (SABIO-RK)
MetaNetX Reaction: MNXR133986

Geobacillus kaustophilus: Acting on amino acids and derivatives (EC 5.1.1), menC (Q5L1G9). Source: Evolution of enzymatic activities in the enolase superfamily: N-succinylamino acid racemase and a new pathway for the irreversible conversion of D- to L-amino acids (PMID 16584181).
  - N-Succinyl-L-tryptophan => N-Succinyl-D-tryptophan; recombinant; pH 7.9, 25 °C; Km(N-Succinyl-L-tryptophan) 0.0071 ± 0.0016 M, kcat/Km(N-Succinyl-L-tryptophan) 1100 ± 200 M^-1 s^-1, kcat 7.9 ± 0.5 s^-1